One subsystem of OptFlux repository model iAbaylyiV4, a genome-scale metabolic model of Acinetobacter baylyi ADP1: 2 reactions and 1 gene.
The model file names no subsystems; reactions are grouped by the subsystem or pathway that their identifiers have in BiGG, VMH, KEGG or MetaCyc, so a group may be only a fragment of its pathway.

reaction | equation | compartment | EC | gene rule | PMID
caffeate coa ligase | caffeate + CoA + atp => amp + caffeoyl-coa + pyrophosphate | cytosol | - | ACIAD_RS07950 | -
trans-feruloyl-coa synthetase | CoA + ferulate + atp <=> trans-feruloyl-coa + amp + pyrophosphate | cytosol | - | ACIAD_RS07950 | -

Subsystem: suberin monomers biosynthesis